An enzyme

## Reaction
beta-amyrin + [reduced NADPH---hemoprotein reductase] + O2 = maniladiol + [oxidized NADPH---hemoprotein reductase] + H2O

## Reactions in KEGG
beta-Amyrin + [Reduced NADPH---hemoprotein reductase] + Oxygen <=> Maniladiol + [Oxidized NADPH---hemoprotein reductase] + H2O (R11975)

## Substrates
beta-amyrin; [reduced NADPH---hemoprotein reductase]; O2

## Products
maniladiol; [oxidized NADPH---hemoprotein reductase]; H2O

Name of this enzyme: beta-amyrin 16beta-monooxygenase
EC 1.14.14.63
Class: Oxidoreductases > Acting on paired donors, with incorporation or reduction of molecular oxygen > With reduced flavin or flavoprotein as one donor, and incorporation of one atom of oxygen into the other donor
Systematic name: beta-amyrin,[reduced NADPH---hemoprotein reductase]:oxygen oxidoreductase (maniladiol-forming)
Also called: CYP716A141

## Comment
A cytochrome P-450 (heme-thiolate) protein isolated from the plant Platycodon grandiflorus (baloon flower). The enzyme is also able to oxidize oleanolic acid to cochalic acid.

## Orthologs
beta-amyrin 16beta-monooxygenase (CYP716A141, K22620)

## History
EC 1.14.14.63 created 2018

## References
Tamura K et al. Cytochrome P450 Monooxygenase CYP716A141 is a Unique beta-Amyrin C-16beta Oxidase Involved in Triterpenoid Saponin Biosynthesis in Platycodon grandiflorus. Plant Cell Physiol 58:874-884 (2017) PMID:28371833
